BONARDI_PHOTOSYNTHETIC_STN7-DEPENDENT_STN8-MUTANT_DIFF
Arabidopsis thaliana, PlantGSEA

Differential expression Photosynthetic genes with STN7-dependent in the stn8 mutant. (TableS3 PubmedID:16237446)

Illumination changes elicit modifications of thylakoid proteins and reorganization of the photosynthetic machinery. This involves, in the short term, phosphorylation of photosystem II (PSII) and light-harvesting (LHCII) proteins. PSII phosphorylation is thought to be relevant for PSII turnover1, 2, whereas LHCII phosphorylation is associated with the relocation of LHCII and the redistribution of excitation energy (state transitions) between photosystems3, 4. In the long term, imbalances in energy distribution between photosystems are counteracted by adjusting photosystem stoichiometry5, 6. In the green alga Chlamydomonas and the plant Arabidopsis, state transitions require the orthologous protein kinases STT7 and STN7, respectively7, 8. Here we show that in Arabidopsis a second protein kinase, STN8, is required for the quantitative phosphorylation of PSII core proteins. However, PSII activity under high-intensity light is affected only slightly in stn8 mutants, and D1 turnover is indistinguishable from the wild type, implying that reversible protein phosphorylation is not essential for PSII repair. Acclimation to changes in light quality is defective in stn7 but not in stn8 mutants, indicating that short-term and long-term photosynthetic adaptations are coupled. Therefore the phosphorylation of LHCII, or of an unknown substrate of STN7, is also crucial for the control of photosynthetic gene expression

Authors: Liming Lai and Xijin Ge
Collection: Literature

Genes (31):
AT1G76450, CAB2, CAB3, DRT112, ELIP1, HCF136, HCF164, LHB1B1, LHB1B2, LHCA2, LHCB2.1, LHCB2.2, LHCB3, LHCB4.2, LHCB5, LHCB6, LIL3:1, PETE1, PPD1, PSAD-1, PSAD-2, PSAE-1, PSAE-2, PSAG, PSAH-1,
PSAH2, PSBO2, PSBP-1, PSBP-2, PSBR, PSBTN
